Organism: Pseudomonas aeruginosa PAO1
Location: Cytoplasmic
General function: RNA metabolic process, cellular protein metabolic process, translation
Specific function: RNA binding, structural constituent of ribosome

Protein: 30S ribosomal protein S10 (rpsJ, PA4264)